CENPU: pathway-derived functional interactions
Reactome functional interaction network. Organism: Homo sapiens.

- CENPU is acted on by [catalysis, same complex, shared input] PLK1.
- CENPU is acted on by [catalysis] CCNB1, CCNB2, CDK1, ESPL1.
- CENPU is acted on by [expression control] NR3C1.
- CENPU is functionally linked, without direction, to [same complex, same reaction, shared input] CDC42, DIAPH2.
- CENPU is functionally linked, without direction, to [same complex, shared input] AHCTF1, AURKB, B9D2, BIRC5, BUB1, BUB1B, BUB3, CDC20, CDCA5, CDCA8, CENPA, CENPC, CENPE, CENPF, CENPH, CENPI, CENPK, CENPL, CENPM, CENPN, CENPO, CENPP, CENPQ, CENPS, CENPT, CKAP5, CLASP1, CLASP2, CLIP1, DSN1, DYNC1H1, DYNC1I1, DYNC1I2, DYNC1LI1, DYNC1LI2, DYNLL1, DYNLL2, EML4, ERCC6L, H4C1, HJURP, INCENP, ITGB3BP, KIF18A, KIF2A, KIF2B, KIF2C, KNL1, KNTC1, MAD1L1, MAD2L1, MAPRE1, MIS12, MIS18A, MIS18BP1, NDC80, NDE1, NDEL1, NPM1, NSL1, NUDC, NUF2, NUP107, NUP133, NUP160, NUP37, NUP43, NUP85, NUP98, OIP5, PAFAH1B1, PDS5A, PDS5B, PMF1, PPP1CC, RAD21, RANBP2, RANGAP1, RBBP4, RBBP7, RCC2, RPS27, RSF1, RUVBL1, SEC13, SEH1L, SGO1, SGO2, SKA1, SKA2, SMARCA5, SMC1A, SMC3, SPC24, SPC25, SPDL1, STAG1, STAG2, TAOK1, WAPL, XPO1, ZW10, ZWILCH, ZWINT.
- CENPU is functionally linked, without direction, to [same complex] CENPW, CENPX.